Pathway figure: Recent evidence for multifactorial biofilm regulation by heme sensor proteins NosP and H-NOX
Paper: Recent evidence for multifactorial biofilm regulation by heme sensor proteins NosP and H-NOX. Jiayuan Fu, et al. Chem Lett. ;50(5):1095-1103. PMC9432776, F4

Caption: NosP and TCS pathways in various organisms. NosP, like H-NOX, is encoded in genes that are co-cistronic with HK-encoding genes. A) In L. pneumophila, LpgNahK exhibits basal autokinase activity when bound to FeII-unligated LpgNosP. This leads to a basal LpgNarR activities - although both activities are detectable, DGC activity dominates. FeII-NO LpgNosP leads to increased LpgNahK autophosphorylation and increased phosphoryl flux to LpgNarR. This results in the upregulation of PDE activity and the downregulation of DGC activity, which together, leads to decreased local c-di-GMP levels. B) In V. cholerae, a quorum sensing pathway is regulated by VcNosP. In the presence of FeII-unligated VcNosP, VpsS displays kinase autophosphorylation activity, thus directing phosphoryl flux towards LuxU and LuxO. Phosphorylated LuxO leads to the expression of regulatory small RNAs (Qrrs 1-4) and (indirectly) the expression of vps genes, which eventually leads to virulence and biofilm formation, respectively. In the presence of FeII-NO VcNosP, the autokinase activity of VpsS is inhibited; instead, the phosphatase activity is promoted and causes a reversed phosphoryl flux from LuxO to LuxU. Dephosphorylated LuxO does not allow the RNAs and the vps genes to be expressed and thus, curtails virulence and biofilm formation. Key: Bold arrows means upregulated activity while grey arrows indicate downregulated activity. The phosphatase activity of VpsS is labeled in blue. Abbreviations: TCS, two-component system; NahK, NosP-associated histidine kinase; Hpt, histidine phosphotransferase domain; NarR, NosP-associated response regulator; GGDEF, diguanylate cyclase domain motif; EAL, phosphodiesterase domain motif; HTH, helix-turn-helix DNA-binding domain.
